# 4-Coumarate <=> 3,4-Dihydroxybenzaldehyde
KEGG reaction R08435

## Equation
4-Coumarate <=> 3,4-Dihydroxybenzaldehyde

## Compounds
- 4-Coumarate (C00811, C9H8O3)
- 3,4-Dihydroxybenzaldehyde (C16700, C7H6O3)

## Pathways
- Isoquinoline alkaloid biosynthesis (map00950)

## Comment
- multi-step reaction
- incomplete reaction
